Alcaftadine (JAN/USAN/INN)
KEGG drug D06552
Also called: Lastacaft (TN)

## Properties
Formula: C19H21N3O
Exact mass: 307.1685
Mol weight: 307.39

## Efficacy
Antiallergic, Anti-inflammatory, H1 receptor antagonist

## Targets
HRH1

## Pathways of the targets
Neuroactive ligand-receptor interaction (hsa04080)
Inflammatory mediator regulation of TRP channels (hsa04750)

## Class
Anti-allergic agent
DG01557  Histamine receptor antagonist
DG01482  Histamine receptor H1 antagonist

## Classification
Anatomical Therapeutic Chemical (ATC) classification > S SENSORY ORGANS > S01 OPHTHALMOLOGICALS > S01G DECONGESTANTS AND ANTIALLERGICS > S01GX Other antiallergics > S01GX11 Alcaftadine
USP drug classification > Ophthalmic Agents > Ophthalmic Anti-allergy Agents > Antihistamine and Mast Cell Stabilizer > Alcaftadine
Drug groups > Anti-allergic agent > DG01557  Histamine receptor antagonist > DG01482  Histamine receptor H1 antagonist
Drug classes > Anti-allergic agent > DG01482  Histamine receptor H1 antagonist
Target-based classification of drugs > G Protein-coupled receptors > Rhodopsin family > Histamine > HRH1
New drug approvals in the USA [br08319.html] > New molecular entities and new therapeutic biological products
New drug approvals in the USA, Europe and Japan [br08328.html] > Approval dates by FDA, EMA and PMDA
Rx-to-OTC switch list in the USA [br08315.html]

## Comment
ATC code: S01GX11
Product: D06552<US>

## Cross-references
CAS: 147084-10-4
PubChem: 47208208
LigandBox: D06552
